Caption: Synthesis pathway of amino acids. Red indicates a significant increase in metabolite content in the experimental group, blue represents the metabolite was detected but no significant change, and green indicates a significant decrease in metabolite content in the experimental group. The red boxes represent that the metabolite content is significantly up-regulated in HN65, and the blue boxes represent that the metabolite is detected in HN65 but have no significant change
Paper: Physiology and metabonomics reveal differences in drought resistance among soybean varieties. Xiyue Wang, et al. Bot Stud. 2022 Dec;63:8. PMC8948310, F9
Pathway figure: Physiology and metabonomics reveal differences in drought resistance among soybean varieties
